Activation, AhR leads to Up Regulation, LDLR (low density lipoprotein receptor)
Key event relationship 506, AOP-Wiki
Upstream event: Activation, AhR
Downstream event: Up Regulation, LDLR (low density lipoprotein receptor)

Part of:
- AhR activation leading to hepatic steatosis (AOP 57)